CEP295 (KIAA1731)
Signalling relations curated in SPIKE. Organism: Homo sapiens.

- Interacts with: EXOC1 (Y2H) [PMID 17145710]